Pyridoxal phosphate hydrate (JP18)
KEGG drug D00006
Also called: Pyridoxal phosphate monohydrate; Hipyridoxin (TN)

## Properties
* Formula: C8H10NO6P. H2O
* Exact mass: 265.0351
* Mol weight: 265.16

## Efficacy
* Supplement (vitamin B6)

## Interactions
* Drug interaction

## Class
* Dermatological agent
* DG03243  Atopic dermatitis agent

## Classification
* Anatomical Therapeutic Chemical (ATC) classification > A ALIMENTARY TRACT AND METABOLISM > A11 VITAMINS > A11H OTHER PLAIN VITAMIN PREPARATIONS > A11HA Other plain vitamin preparations > A11HA06 Pyridoxal phosphate
* Therapeutic category of drugs in Japan > 3  Agents affecting metabolism > 31  Vitamins > 313  Vitamin B preparations > 3134  Vitamin B6 preparations
* Classification of Japanese OTC drugs > Nourishing tonics and health supplements > 37 Vitamin B6 based drugs
* Classification of Japanese OTC drugs > Nourishing tonics and health supplements > 40 Vitamin B2B6 based drugs
* Classification of Japanese OTC drugs > Nourishing tonics and health supplements > 42 Vitamin B1B6B12 based drugs
* Risk category of Japanese OTC drugs > Third-class OTC drugs > Inorganic and organic chemicals > Pargyline
* Drug groups > Dermatological agent > DG03243  Atopic dermatitis agent
* Drug classes > Dermatological agent > DG03243  Atopic dermatitis agent
* Drugs listed in the Japanese Pharmacopoeia > Chemicals

## Comment
* See Pyridoxal
* Coenzyme form of vitamin B6
* Therapeutic category: 3134
* ATC code: A11HA06
* Chemical structure group: DG00132
* Product (DG00132): D00006<JP>
* Product (mixture): D04919<JP> D08829<JP>

## Cross-references
* CAS: 41468-25-1
* PubChem: 7847074
* LigandBox: D00006
* NIKKAJI: J1.592.622H
